A biosynthetic gene cluster
Organism: Photorhabdus laumondii subsp. laumondii TTO1 (NCBI taxon 243265)
Biosynthetic class: NRPS, Type I
Locus: BX470251.1, positions 3312941-3325828
Annotation: completeness unknown, quality questionable.

Genes, in cluster order
plu2792 (CAE15166.1; 297 aa, - strand). predicted role: regulatory
plu2793 (CAE15167.1; 234 aa, + strand)
plu2794 (CAE15168.1; 194 aa, + strand)
plu2795 (CAE15169.1; 650 aa, + strand). predicted role: biosynthetic, additional; domains DXP_synthase_N, TPP_enzyme_C
plu2796 (CAE15170.1; 935 aa, + strand). predicted role: biosynthetic, additional; domain order PCP - Condensation_LCL
plu2797 (CAE15171.1; 453 aa, + strand)
plu2798 (CAE15172.1; 254 aa, + strand). predicted role: biosynthetic, additional
plu2799 (CAE15173.1; 180 aa, + strand)

References: PMID 28431213

This cluster makes pepteridine A, pepteridine B (MIBiG BGC0001736).

Compounds
pepteridine A
pepteridine B